CCDC192 (Homo sapiens): relations recorded in Comparative Toxicogenomics Database
This database curates links between chemicals and genes. Its gene-to-gene pairs are inferred by rule, often only because both genes are linked to the same chemical, so the cited papers may not show a direct effect.

CCDC192 has its expression controlled by INS [PMID 28628672].
CCDC192 is affected by 3-isobutyl-1-methyl-7H-xanthine [PMID 28628672]; bisphenol A [PMID 33670352]; dexamethasone [PMID 28628672]; indometacin [PMID 28628672]; malathion [PMID 37047231].